Organism: Streptococcus pneumoniae serotype 2 (strain D39 / NCTC 7466)

Sub-pathway: D-glyceraldehyde 3-phosphate and glycerone phosphate from D-glucose
Step 2 of 4: Glucose-6-phosphate isomerase, gene pgi (SPD_1897), UniProt Q04IA2, EC 5.3.1.9
  alpha-D-glucose 6-phosphate = beta-D-fructose 6-phosphate [RHEA:11816]
  Location: Cytoplasm
  Function: Catalyzes the reversible isomerization of glucose-6-phosphate to fructose-6-phosphate.
  Evidence for the pathway: by sequence model
Step 3 of 4: ATP-dependent 6-phosphofructokinase, gene pfkA (SPD_0789), UniProt Q04L24, EC 2.7.1.11
  beta-D-fructose 6-phosphate + ATP = beta-D-fructose 1,6-bisphosphate + ADP + H(+) [RHEA:16109]
  Cofactors: Mg(2+)
  Regulation: Allosterically activated by ADP and other diphosphonucleosides, and allosterically inhibited by phosphoenolpyruvate.
  Location: Cytoplasm
  Evidence for the pathway: by sequence model

Sub-pathway: D-glyceraldehyde 3-phosphate from glycerone phosphate
Step 1 of 1: Triosephosphate isomerase, gene tpiA (SPD_1404), UniProt Q04JH4, EC 5.3.1.1
  D-glyceraldehyde 3-phosphate = dihydroxyacetone phosphate [RHEA:18585]
  Location: Cytoplasm
  Function: Involved in the gluconeogenesis. Catalyzes stereospecifically the conversion of dihydroxyacetone phosphate (DHAP) to D-glyceraldehyde-3-phosphate (G3P).
  Evidence for the pathway: by sequence model

Sub-pathway: pyruvate from D-glyceraldehyde 3-phosphate
Step 2 of 5: Phosphoglycerate kinase, gene pgk (SPD_0445), UniProt Q04LZ5, EC 2.7.2.3
  (2R)-3-phosphoglycerate + ATP = (2R)-3-phospho-glyceroyl phosphate + ADP [RHEA:14801]
  Location: Cytoplasm
  Evidence for the pathway: by sequence model
Step 3 of 5: 2,3-bisphosphoglycerate-dependent phosphoglycerate mutase, gene gpmA (SPD_1468), UniProt Q04JB4, EC 5.4.2.11
  (2R)-2-phosphoglycerate = (2R)-3-phosphoglycerate [RHEA:15901]
  Evidence for the pathway: by sequence model
Step 4 of 5: Enolase, gene eno (SPD_1012), UniProt Q04KG2, EC 4.2.1.11
  (2R)-2-phosphoglycerate = phosphoenolpyruvate + H2O [RHEA:10164]
  Cofactors: Mg(2+)
  Location: Cytoplasm. Secreted. Cell surface. Secreted, cell wall
  Evidence for the pathway: by sequence model

Pathway: glycolysis (carbohydrate degradation) in Streptococcus pneumoniae serotype 2 (strain D39 / NCTC 7466).
